Organism: Clostridium butyricum 5521
Source: RegPrecise 3
Regulator type: RNA regulatory element
Size: 3 genes in 1 operons
Method: comparative genomics reconstruction; positions are relative to the first gene's start codon

Regulated operons:
Operon rplU-ysxB-rpmA
  Element: GCACACGTAAGGTTT... at -80 (score 20.3)
  rplU (CBY_4003): LSU ribosomal protein L21p
  ysxB (CBY_4004): FIG139598: Potential ribosomal protein
  rpmA (CBY_4005): LSU ribosomal protein L27p

Regulon: L21_leader regulon
Biological process: Ribosome biogenesis
Regulator family: RF00559
Regulog: L21_leader - Clostridiaceae
